Pathway: S-adenosylmethioninamine biosynthesis
Organism: Helianthus annuus (Common sunflower)

Class: Amine and polyamine biosynthesis

Sub-pathway: S-adenosylmethioninamine from S-adenosyl-L-methionine
Step 1 of 1: S-adenosylmethionine decarboxylase proenzyme, gene SAMDC, UniProt O65354, EC 4.1.1.50
  S-adenosyl-L-methionine + H(+) = S-adenosyl 3-(methylsulfanyl)propylamine + CO2 [RHEA:15981]
  Cofactors: pyruvate
